Equation: a short-chain fatty acyl-CoA + H2O = a short-chain fatty acid + CoA + H(+)
Left side:
- a short-chain fatty acyl-CoA [short chain fatty acyl-CoA(4−)]: CHEBI:137040; formula C22H31N7O17P3SR, charge -4; SMILES *C(=O)SCCNC(=O)CCNC(=O)[C@H](O)C(C)(C)COP(=O)([O-])OP(=O)([O-])OC[C@H]1O[C@@H](n2cnc3c(N)ncnc32)[C@H](O)[C@@H]1OP(=O)([O-])[O-]
- H2O [water]: CHEBI:15377; formula H2O, charge 0; SMILES O
Right side:
- a short-chain fatty acid [short-chain fatty acid anion]: CHEBI:58951; formula CO2R, charge -1; SMILES *C(=O)[O-]
- CoA [coenzyme A(4−)]: CHEBI:57287; formula C21H32N7O16P3S, charge -4; SMILES CC(C)(COP(=O)([O-])OP(=O)([O-])OC[C@H]1O[C@@H](n2cnc3c(N)ncnc32)[C@H](O)[C@@H]1OP(=O)([O-])[O-])[C@@H](O)C(=O)NCCC(=O)NCCS
- H(+) [hydron]: CHEBI:15378; formula H, charge 1; SMILES [H+]
Reaction SMILES (left to right): *C(=O)SCCNC(=O)CCNC(=O)[C@H](O)C(C)(C)COP(=O)([O-])OP(=O)([O-])OC[C@H]1O[C@@H](N2C=NC3=C2N=CN=C3N)[C@H](O)[C@@H]1OP(=O)([O-])[O-].[H]O[H]>>*C(=O)[O-].CC(C)(COP(=O)([O-])OP(=O)([O-])OC[C@H]1O[C@@H](N2C=NC3=C2N=CN=C3N)[C@H](O)[C@@H]1OP(=O)([O-])[O-])[C@@H](O)C(=O)NCCC(=O)NCCS.[H+]
Status: approved, chemically balanced.
Specific form of: a fatty acyl-CoA + H2O = a fatty acid + CoA + H(+) (RHEA:16781)
General form of 14 reaction(s):
- 3-hydroxy-2-methylpropanoyl-CoA + H2O = 3-hydroxy-2-methylpropanoate + CoA + H(+) (RHEA:20888)
- (S)-3-hydroxyisobutanoyl-CoA + H2O = (S)-3-hydroxy-2-methylpropanoate + CoA + H(+) (RHEA:31251)
- propanoyl-CoA + H2O = propanoate + CoA + H(+) (RHEA:40103)
- butanoyl-CoA + H2O = butanoate + CoA + H(+) (RHEA:40111)
- 2-methylpropanoyl-CoA + H2O = 2-methylpropanoate + CoA + H(+) (RHEA:40799)
- 3-oxopropanoyl-CoA + H2O = 3-oxopropanoate + CoA + H(+) (RHEA:45156)
- pentanoyl-CoA + H2O = pentanoate + CoA + H(+) (RHEA:55052)
- 4-methylpentanoyl-CoA + H2O = 4-methylpentanoate + CoA + H(+) (RHEA:55064)
- (3R)-3-hydroxypentanoyl-CoA + H2O = (3R)-3-hydroxypentanoate + CoA + H(+) (RHEA:55084)
- (3S)-3-hydroxypentanoyl-CoA + H2O = (3S)-3-hydroxypentanoate + CoA + H(+) (RHEA:55096)
- (3R)-3-hydroxybutanoyl-CoA + H2O = (R)-3-hydroxybutanoate + CoA + H(+) (RHEA:65204)
- (3S)-3-hydroxybutanoyl-CoA + H2O = (S)-3-hydroxybutanoate + CoA + H(+) (RHEA:65208)
- 2-methylbutanoyl-CoA + H2O = 2-methylbutanoate + CoA + H(+) (RHEA:66980)
- 3-methylbutanoyl-CoA + H2O = 3-methylbutanoate + CoA + H(+) (RHEA:66984)

Enzyme classification: EC 3.1.2.18, ADP-dependent short-chain-acyl-CoA hydrolase
Gene Ontology function: GO:0141126 short-chain fatty acyl-CoA hydrolase activity
Cross-references: MetaCyc 3.1.2.18-RXN
Rhea entry RHEA:68180.
